A compound

## Properties
Formula: C14H16ClN3O2
Exact mass: 293.0931
Mol weight: 293.75

## Classification
Pesticides > Pesticides > Fungicides > Conazole fungicides

This compound is Triadimefon.
KEGG compound C11156

## Cross-references
CAS: 43121-43-3
PubChem: 13338
ChEBI: 9665
NIKKAJI: J1.896A
